4-nonylphenol
Cyprinodon variegatus, Comparative Toxicogenomics Database, MeSH C041594

4-nonylphenol results in increased expression of mRNA:
- UBE2I (PMID 12735107)
